MNXR124033: fructose-6-phosphate:phosphate antiport

Reaction: beta-D-fructose 6-phosphate [side 1] + phosphate [side 2] = beta-D-fructose 6-phosphate [side 2] + phosphate [side 1]
Mass and charge balanced. Transport between compartments.
Compounds:
- beta-D-fructose 6-phosphate (MNXM1107898; chebi:57634), C6H11O9P, charge -2, SMILES O=P([O-])([O-])OC[C@H]1O[C@](O)(CO)[C@@H](O)[C@@H]1O
- phosphate (MNXM9; chebi:43474), HO4P, charge -2, SMILES [H]OP(=O)([O-])[O-]

The same reaction in each source database:
- MetaCyc TRANS-RXN0-501 (fructose-6-phosphate:phosphate antiport): D-fructofuranose 6-phosphate [outside] + phosphate [inside] <=> phosphate [outside] + D-fructofuranose 6-phosphate [inside]
- ModelSEED rxn29231 (transport of fructose-6-phosphate; TRANS-RXN0-501.cp): Phosphate [outside] + beta-D-Fructose 6-phosphate [inside] = Phosphate [inside] + beta-D-Fructose 6-phosphate [outside]
- ModelSEED rxn34081 (JM_Cre_560; transport of fructose-6-phosphate): Phosphate [outside] + beta-D-Fructose 6-phosphate [inside] = Phosphate [inside] + beta-D-Fructose 6-phosphate [outside]
- ModelSEED rxn34211 (Fructose-6-phosphate transport via hexose-phosphate translocator, chloroplast; Fructose-6-phosphate transport via hexose-phosphate translocator; R_F6P(pi)thi; fructose-6-phosphate:phosphate antiport): Phosphate [inside] + D-fructose-6-phosphate [outside] = Phosphate [outside] + D-fructose-6-phosphate [inside]
